Enzyme: phytol kinase
EC 2.7.1.182
Class: Transferases > Transferring phosphorus-containing groups > Phosphotransferases with an alcohol group as acceptor
Systematic name: CTP:phytol O-phosphotransferase
Also called: VTE5 (gene name)

Reaction
* CTP + phytol = CDP + phytyl phosphate

Reactions in KEGG
* CTP + Phytol <=> CDP + Phytyl phosphate (R10659)

Substrates
* CTP; phytol

Products
* CDP; phytyl phosphate

Comment
* The enzyme is found in plants and photosynthetic algae [2] and is involved in phytol salvage [1]. It can use UTP as an alternative phosphate donor with lower activity [2].

Orthologs
* phytol kinase (VTE5, K18678): Arabidopsis VTE5

History
* EC 2.7.1.182 created 2014

References
* Ischebeck T et al. A salvage pathway for phytol metabolism in Arabidopsis. J Biol Chem 281:2470-7 (2006) PMID:16306049
* Valentin HE et al. The Arabidopsis vitamin E pathway gene5-1 mutant reveals a critical role for phytol kinase in seed tocopherol biosynthesis. Plant Cell 18:212-24 (2006) PMID:16361393
